Organism: Homo sapiens
Source: UniProt tissue, tissue

Members (2):
1. HIF3A, SERPINA5

Category: Non tumor kidney tissues